Target: AMN1
Organism: Homo sapiens
Identifier: Q8IY45
Protein name: Protein AMN1 homolog

Regulation collected from pathway and interaction resources:
1. AR (Androgen receptor) regulates transcription of AMN1 [HTRIdb; PMID 20610535]
2. FOXP3 (Forkhead box protein P3) regulates transcription of AMN1 [HTRIdb; PMID 20554955]